Network: Adrenaline metabolism
KEGG network element N01550, Homo sapiens
Type: Reference

[Definition]
Dopamine -- DBH -> Noradrenaline -- PNMT -> Adrenaline -- MAO -> DOPEGAL

[Steps]
Step 1: Dopamine is converted or moved to Noradrenaline (L-Noradrenaline) by DBH.
Step 2: Noradrenaline is converted or moved to Adrenaline (L-Adrenaline) by PNMT.
Step 3: Adrenaline is converted or moved to DOPEGAL (3, 4-Dihydroxymandelaldehyde) by MAO (MAOA, MAOB).

[Metabolites]
* Dopamine (C03758)
* L-Noradrenaline (C00547)
* L-Adrenaline (C00788)
* 3,4-Dihydroxymandelaldehyde (C05577)

[Genes]
* DBH; dopamine beta-hydroxylase (GeneID 1621)
* PNMT; phenylethanolamine N-methyltransferase (GeneID 5409)
* MAOA; monoamine oxidase A (GeneID 4128)
* MAOB; monoamine oxidase B (GeneID 4129)

[Network maps]
* Dopamine and serotonin metabolism (nt06028)

[Pathways]
* Tyrosine metabolism (hsa00350)
